Regulator: CDH1
Organism: Saccharomyces cerevisiae S288C
Source: Saccharomyces Genome Database
Regulator gene: YGL003C, Cdh1p

Repressed targets (1):
- CDH1 (YGL003C), Cdh1p: Western blot
